UDP-N-acetyl-alpha-D-glucosamine biosynthesis in Bacillus anthracis (strain CDC 684 / NRRL 3495)

Class: Nucleotide-sugar biosynthesis

Sub-pathway: N-acetyl-alpha-D-glucosamine 1-phosphate from alpha-D-glucosamine 6-phosphate (route II)
Step 2 of 2: Bifunctional protein GlmU, gene glmU (BAMEG_0059), UniProt C3LJ22, EC 2.7.7.23, 2.3.1.157
  alpha-D-glucosamine 1-phosphate + acetyl-CoA = N-acetyl-alpha-D-glucosamine 1-phosphate + CoA + H(+) [RHEA:13725]
  N-acetyl-alpha-D-glucosamine 1-phosphate + UTP + H(+) = UDP-N-acetyl-alpha-D-glucosamine + diphosphate [RHEA:13509]
  Cofactors: Mg(2+)
  Location: Cytoplasm
  Function: Catalyzes the last two sequential reactions in the de novo biosynthetic pathway for UDP-N-acetylglucosamine (UDP-GlcNAc). The C-terminal domain catalyzes the transfer of acetyl group from acetyl coenzyme A to glucosamine-1-phosphate (GlcN-1-P) to produce N-acetylglucosamine-1-phosphate (GlcNAc-1-P), which is converted into UDP-GlcNAc by the transfer of uridine 5-monophosphate (from uridine 5-triphosphate), a reaction catalyzed by the N-terminal domain.
  Evidence for the pathway: by sequence model

Sub-pathway: UDP-N-acetyl-alpha-D-glucosamine from N-acetyl-alpha-D-glucosamine 1-phosphate
Step 1 of 1: Bifunctional protein GlmU, gene glmU (BAMEG_0059), UniProt C3LJ22, EC 2.7.7.23, 2.3.1.157
  alpha-D-glucosamine 1-phosphate + acetyl-CoA = N-acetyl-alpha-D-glucosamine 1-phosphate + CoA + H(+) [RHEA:13725]
  N-acetyl-alpha-D-glucosamine 1-phosphate + UTP + H(+) = UDP-N-acetyl-alpha-D-glucosamine + diphosphate [RHEA:13509]
  Cofactors: Mg(2+)
  Location: Cytoplasm
  Evidence for the pathway: by sequence model
